Organism: Mus musculus
Source: CORUM
Purification: coimmunoprecipitation
Reference: PMID 15797027

Subunits (2):
- Pik3cg (phosphatidylinositol-4,5-bisphosphate 3-kinase catalytic subunit gamma): Phosphatidylinositol 4,5-bisphosphate 3-kinase catalytic subunit gamma isoform
- Pik3r5 (phosphoinositide-3-kinase regulatory subunit 5): Phosphoinositide 3-kinase regulatory subunit 5 

Complex: Pik3r5-Pik3cg complex
Functions: enzyme regulator activity; regulation of catalytic activity
